Pathway figure: TWEAK-Fn14 pathway controls multiple cellular activities and is involved in multiple biological functions associated with CVDs
Paper: TWEAK-Fn14: a promising target for cardio-cerebrovascular diseases and brain-heart syndrome. Qinglin Fei, et al. Front Immunol. 2026 Apr 01;16(NA). PMC13079164, F5
Candidate Homo sapiens genes, from OCR of the figure and alias matching: TRAF3IP2, STAT3, JAK2, VEGFA, MPC1

Caption: The TWEAK-Fn14 pathway controls multiple cellular activities and is involved in multiple biological functions associated with CVDs. TWEAK, upon binding to the Fn14 receptor, effectively stimulates cellular proliferation and inhibits apoptosis by activating the PI3K/ERK/AKT signaling cascade. TWEAK-Fn14 complex significantly enhances the vascular endothelial growth factor A (VEGFA)- and fibroblast growth factor-2 (FGF-2)-mediated proliferation and angiogenesis in human endothelial cells. Furthermore, the activation of TWEAK-Fn14 triggers cardiomyocyte hypertrophy via the JAK2/STAT3 signaling pathway. Additionally, TWEAK elevates TRAF3IP2 expression and promotes its nuclear translocation, thereby inducing the activation of p38 MAPK, NF-κB, and AP-1, accompanied by collagen secretion and deposition, ultimately leading to cardiac fibrosis. Specifically, the activation of the NF-κB signaling pathway results in the synthesis of MMP-9 and an increased expression of proinflammatory factors such as MCP-1 and RANTES, which significantly contribute to cardiac fibrosis and HF. Moreover, the activation of the TWEAK-Fn14 signaling pathway also triggers the infiltration of inflammatory cells, including macrophages, B cells, T cells, and neutrophils, ultimately resulting in myocardial inflammation and myocardial infarction. This process further underscores the intricate role of TWEAK-Fn14 signaling in various cardiovascular pathologies
